# LY9 (lymphocyte antigen 9)

Organism: Homo sapiens
Source: PhosphoSitePlus regulatory sites

Modified sites with a known effect (1):
- Y651 phosphorylation: EIPESPTyENFT___ | function: molecular association, regulation; receptor internalization, altered | protein binding: GRB2 (induced) | note: Grb2 binding induces CD229 internalization (dominant negative Grb2 (only SH2 domain) inhibits this as does Y651F mutation). | PMID 15879090

Protein type: Cell surface; Membrane protein, integral
UniProt: Q9HBG7
